Relations of Homo sapiens LRRC4B in Comparative Toxicogenomics Database, through Pathway Commons

LRRC4B is affected by 17beta-estradiol [PMID 31614463]; Aflatoxin B2 alpha [PMID 30157460]; benzo[a]pyrene [PMID 27901495, 30157460]; benzo[e]pyrene [PMID 30157460]; bisphenol A [PMID 31601247]; doxorubicin [PMID 29803840]; methapyrilene [PMID 30157460]; pentanal [PMID 26079696]; silicon dioxide [PMID 25895662]; sunitinib [PMID 31533062].